Organism: Salmonella agona (strain SL483)

Sub-pathway: (S)-dihydroorotate from bicarbonate
Step 2 of 3: Aspartate carbamoyltransferase catalytic subunit, gene pyrB (SeAg_B4744), UniProt B5F446, EC 2.1.3.2
  carbamoyl phosphate + L-aspartate = N-carbamoyl-L-aspartate + phosphate + H(+) [RHEA:20013]
  Function: Catalyzes the condensation of carbamoyl phosphate and aspartate to form carbamoyl aspartate and inorganic phosphate, the committed step in the de novo pyrimidine nucleotide biosynthesis pathway.
  Evidence for the pathway: by sequence model
Step 3 of 3: Dihydroorotase, gene pyrC (SeAg_B2025), UniProt B5F944, EC 3.5.2.3
  (S)-dihydroorotate + H2O = N-carbamoyl-L-aspartate + H(+) [RHEA:24296]
  Cofactors: Zn(2+)
  Function: Catalyzes the reversible cyclization of carbamoyl aspartate to dihydroorotate.
  Evidence for the pathway: by sequence model

Sub-pathway: orotate from (S)-dihydroorotate (quinone route)
Step 1 of 1: Dihydroorotate dehydrogenase (quinone), gene pyrD (SeAg_B1016), UniProt B5F1U2, EC 1.3.5.2
  (S)-dihydroorotate + a quinone = orotate + a quinol [RHEA:30187]
  Cofactors: FMN
  Location: Cell membrane; Peripheral membrane protein
  Function: Catalyzes the conversion of dihydroorotate to orotate with quinone as electron acceptor.
  Evidence for the pathway: by sequence model

Sub-pathway: UMP from orotate
Step 1 of 2: Orotate phosphoribosyltransferase, gene pyrE (SeAg_B3950), UniProt B5EXE6, EC 2.4.2.10
  orotidine 5'-phosphate + diphosphate = orotate + 5-phospho-alpha-D-ribose 1-diphosphate [RHEA:10380]
  Cofactors: Mg(2+)
  Function: Catalyzes the transfer of a ribosyl phosphate group from 5-phosphoribose 1-diphosphate to orotate, leading to the formation of orotidine monophosphate (OMP).
  Evidence for the pathway: by sequence model
Step 2 of 2: Orotidine 5'-phosphate decarboxylase, gene pyrF (SeAg_B1442), UniProt B5F565, EC 4.1.1.23
  orotidine 5'-phosphate + H(+) = UMP + CO2 [RHEA:11596]
  Function: Catalyzes the decarboxylation of orotidine 5'-monophosphate (OMP) to uridine 5'-monophosphate (UMP).
  Evidence for the pathway: by sequence model

Pathway: UMP biosynthesis via de novo pathway (pyrimidine metabolism) in Salmonella agona (strain SL483).
